Drug: Gadofosveset (INN)
KEGG drug D08005

## Properties
- Formula: C33H38N3O14P. Gd. 3H
- Exact mass: 892.1567
- Mol weight: 891.91

## Efficacy
- Diagnostic aid (contrast medium, angiographic)

## Classification
- Anatomical Therapeutic Chemical (ATC) classification > V VARIOUS > V08 CONTRAST MEDIA > V08C MAGNETIC RESONANCE IMAGING CONTRAST MEDIA > V08CA Paramagnetic contrast media > V08CA11 Gadofosveset

## Comment
- gadolinium-based MRI contrast agent
- ATC code: V08CA11
- Chemical structure group: DG01188

## Cross-references
- CAS: 193901-90-5
- PubChem: 96024698
- LigandBox: D08005
